Organism: Homo sapiens

Regulation collected from pathway and interaction resources:
- ATM (Serine-protein kinase ATM) acts on [this gene product] [SPIKE; PMID 17525332]
- Binding partners, no direction known: APP [HINT, InnateDB; PMID 21244100, 21832049]; LRRC73 [HINT, HuRI; PMID 33961781]

Intercellular roles and location: intracellular

Target: ZNF574
Identifier: Q6ZN55
Protein name: Zinc finger protein 574